Gabapentin
Mus musculus, Comparative Toxicogenomics Database, MeSH D000077206

Gabapentin binds to protein:
- Cacna2d1 (PMID 16380257)

Gabapentin results in decreased expression of mRNA:
- Pnoc (PMID 18281898)

Interactions in context:
- Gabapentin promotes the reaction [[omega-Agatoxin IVA results in decreased activity of CACNA1A protein] which results in decreased susceptibility to Potassium Chloride] (PMID 12817894)
- [Gabapentin binds to and results in decreased activity of CACNA2D1 protein] which results in decreased susceptibility to Methamphetamine (PMID 20340177)
- [Gabapentin binds to and results in decreased activity of CACNA2D1 protein] which results in decreased susceptibility to Potassium Chloride (PMID 17881535)
- Gabapentin inhibits the reaction [Methamphetamine results in increased expression of CACNA2D1 mRNA] (PMID 21182903)
- [Gabapentin results in decreased activity of CACNA2D1 protein] inhibits the reaction [Potassium Chloride results in increased transport of Calcium] (PMID 17442347)
- CACNA2D2 protein affects the activity of Gabapentin (PMID 14660671)
- Gabapentin inhibits the reaction [monobutyl phthalate results in increased expression of DLG4 protein] (PMID 35278568)
- Gabapentin inhibits the reaction [monobutyl phthalate results in increased expression of SYN1 protein] (PMID 35278568)
